Deferoxamine
Drosophila melanogaster, Comparative Toxicogenomics Database, MeSH D003676

Deferoxamine results in decreased expression of mRNA alternative form:
- glob1 (PMID 15169765)

Deferoxamine results in increased expression of mRNA:
- Ldh (PMID 15169765)

Deferoxamine results in decreased expression of mRNA:
- Mt2 (PMID 15169765)

Interactions in context:
- PARK protein affects the susceptibility to Deferoxamine (PMID 23046578)

Effects on cell and tissue processes:
- Deferoxamine affects the reaction [[PARK protein affects the susceptibility to Iron] which affects multicellular organismal locomotion] (PMID 23046578)
- Iron affects the reaction [[PARK protein affects the susceptibility to Deferoxamine] which affects multicellular organismal locomotion] (PMID 23046578)
- [PARK protein affects the susceptibility to Deferoxamine] which affects multicellular organismal locomotion (PMID 23046578)
